Relations of Homo sapiens CNGA4 in Comparative Toxicogenomics Database, through Pathway Commons
This database curates links between chemicals and genes. Its gene-to-gene pairs are inferred by rule, often only because both genes are linked to the same chemical, so the cited papers may not show a direct effect.

CNGA4 is affected by CGP 52608 [PMID 28238834]; S-(1,2-dichlorovinyl)-L-cysteine [PMID 35811015]; aflatoxin B1 [PMID 28458013]; benzo[a]pyrene [PMID 20106945, 27901495, 30157460]; benzo[e]pyrene [PMID 30157460]; lipopolysaccharide [PMID 35811015]; methapyrilene [PMID 30157460]; paracetamol [PMID 26690555]; rotenone [PMID 29955902]; silicon dioxide [PMID 25895662]; valproic acid [PMID 29154799].
CNGA4 is in a complex with RORA.